Beta-D-Mannosides (cpd22450) in ModelSEED biochemistry

formula C6H11O6R, charge 0; SMILES *O[C@@H]1O[C@H](CO)[C@@H](O)[C@H](O)[C@@H]1O

Synonyms: a beta-D-mannoside

MetaCyc Beta-D-Mannosides

Consumed in:
- H2O + Beta-D-Mannosides <=> beta-D-Mannose + RH (rxn17952, EC 3.2.1.25)
- H2O + Beta-D-Mannosides <=> Alcohol + beta-D-Mannose (rxn43165, EC 3.2.1.25)